Target: DOK3
Organism: Homo sapiens
Identifier: Q7L591
Protein name: Docking protein 3

Regulation collected from pathway and interaction resources:
- CSK (Tyrosine-protein kinase CSK) acts on DOK3 [HINT, HPRD, PhosphoPoint; PMID 10733577, 14993273]
- LYN (Tyrosine-protein kinase Lyn) activates DOK3 [HPRD, PhosphoPoint, SIGNOR; PMID 10733577, 32323266]
- ABL1 (Tyrosine-protein kinase ABL1) acts on DOK3 [HPRD, PhosphoPoint; PMID 10567556]
- FYN (Tyrosine-protein kinase Fyn) acts on DOK3 [HPRD, PhosphoPoint; PMID 10733577]
- LCK (Tyrosine-protein kinase Lck) acts on DOK3 [HPRD, PhosphoPoint; PMID 10733577]
- RET (Proto-oncogene tyrosine-protein kinase receptor Ret) acts on DOK3 [HPRD, PhosphoPoint; PMID 11470823]
- HIF1A (Hypoxia-inducible factor 1-alpha) regulates transcription of DOK3 [HTRIdb; PMID 19828020]
- Binding partners, no direction known: INPP5D [HPRD, NetPath, SPIKE, Wang; PMID 10733577, 14993273, 17290227, 9697839]; TRAF1 [HuRI, IntAct; PMID 25416956, 31515488]

Intercellular roles and location: intracellular, plasma membrane
SIGNOR pathways: B-cell activation
NetPath pathways: B cell receptor (BCR); Kit Receptor